Pathway figure: Store-dependent and -independent Ca2+ entry pathways in smooth muscle
Paper: Orai channel-mediated Ca2+ signals in vascular and airway smooth muscle. Amy M. Spinelli, et al. Am J Physiol Cell Physiol. 2016 Mar 15;310(6):C402-C413. PMC4796280, Fig. 2
Candidate Homo sapiens genes, from OCR of the figure and alias matching: ORAI1, MTOR, EIF4E, ORAI3, LTC4S, SAMD9L, STIM1

Caption: Store-dependent and -independent Ca2+ entry pathways in smooth muscle. A: activation of plasma membrane phospholipase C (PLC)-coupled receptors initiates production of inositol 1,4,5-triphosphate (IP3), promoting Ca2+ release and endoplasmic reticulum store depletion. Store depletion causes stromal-interacting molecule 1 (STIM1) translocation and binding to Orai1 Ca2+ channel to activate Ca2+ entry. Transient receptor potential canonical (TRPC) channel isoforms are also concomitantly activated in response to receptor stimulation in smooth muscle. Ca2+ entry activates the phosphatase calcinerin, with subsequent dephosphorylation and nuclear translocation of nuclear factor of activated T cells (NFAT), leading to transcription of genes involved in migration and proliferation. Store-operated Ca2+ entry (SOCE) was proposed to promote ERK and cAMP response element-binding protein (CREB) phosphorylation, enhancing CREB smooth muscle cell proliferation. Receptor activation of the Akt/mammalian target of rapamycin (mTOR)/P70S6 kinase (P70S6K)/eukaryotic translation initiation factor 4E (eIF4E) pathway promotes enhanced expression of STIM1 and Orai1 and enhanced SOCE. CaM, calmodulin; IP3R, IP3 receptor; G, G protein. B: receptor activation can lead to arachidonic acid (AA) generation through several routes, including metabolism of diacylglycerol (DAG) generated through PLC by DAG lipase. AA is further metabolized into downstream metabolites, including leukotrienes. Leukotriene C4 (LTC4) and AA activate Ca2+-selective channels composed of Orai1, Orai3, and STIM1, and this activation is independent of store depletion. Inhibition of these store-independent Orai1/Orai3 channels caused enhanced Akt1 and Akt2 phosphorylation and inhibited vascular smooth muscle cell migration. LTC4S, LTC4 synthase; 5-LO, 5-lipoxygenase.
